atp6v1e1b (ZFIN:ZDB-GENE-020419-11)
GO-CAM causal activity model. Organism: Danio rerio.

Annotated activities:
- atp6v1e1b acts causally upstream of or within caudal fin development [mutant phenotype: PMID 24671205]
- atp6v1e1b acts causally upstream of or within retina development in camera-type eye [mutant phenotype: PMID 15716491]
- atp6v1e1b acts causally upstream of or within notochord cell vacuolation [mutant phenotype: PMID 23460678]
- atp6v1e1b acts causally upstream of or within fin regeneration [mutant phenotype: PMID 24671205]
Other statements:
- atp6v1e1b (contributes to proton transmembrane transporter activity) [direct assay: PMID 24671205]